Caption: Figure
Paper: Exosomal lncRNA NEAT1 from cancer-associated fibroblasts facilitates endometrial cancer progression via miR-26a/b-5p-mediated STAT3/YKL-40 signaling pathway. Jiang-Tao Fan, et al. Neoplasia. 2021 Jul;23(7):692-703. PMC8233173, F5a
Pathway figure: Exosomal lncRNA NEAT1 from cancer-associated fibroblasts facilitates endometrial cancer progression via miR-26a/b-5p-mediated STAT3/YKL-40 signaling pathway
